Organism: Homo sapiens

Receptors in cell-cell communication lists:
- GABBR1 (Gamma-aminobutyric acid type B receptor subunit 1): listed by OmniPath ligrecextra; PMID 32871173, 30541966
- GABBR2 (Gamma-aminobutyric acid type B receptor subunit 2): listed by OmniPath ligrecextra; PMID 32871173, 30541966
- GABRA1+GABRB2: listed by OmniPath ligrecextra; PMID 23038269, 34417930
- GABRA1+GABRB2+GABRD: listed by OmniPath ligrecextra; PMID 23038269, 34417930
- GABRA1+GABRB2+GABRG2: listed by OmniPath ligrecextra; PMID 23038269, 34417930
- GABRA1+GABRB3: listed by OmniPath ligrecextra; PMID 23038269, 34417930
- GABRA1+GABRB3+GABRG2: listed by OmniPath ligrecextra; PMID 23038269, 34417930
- GABRA2+GABRB3+GABRG2: listed by OmniPath ligrecextra; PMID 23038269, 34417930
- GABRA3+GABRB3+GABRE: listed by OmniPath ligrecextra; PMID 23038269, 34417930
- GABRA3+GABRB3+GABRG2: listed by OmniPath ligrecextra; PMID 23038269, 34417930
- GABRA3+GABRB3+GABRQ: listed by OmniPath ligrecextra; PMID 23038269, 34417930
- GABRA4+GABRB2+GABRD: listed by OmniPath ligrecextra; PMID 23038269, 34417930
- GABRA4+GABRB3+GABRD: listed by OmniPath ligrecextra; PMID 23038269, 34417930
- GABRA4+GABRB3+GABRG2: listed by OmniPath ligrecextra; PMID 23038269, 34417930
- GABRA5+GABRB3+GABRG2: listed by OmniPath ligrecextra; PMID 23038269, 34417930
- GABRA6+GABRB3+GABRD: listed by OmniPath ligrecextra; PMID 23038269, 34417930
- GABRA6+GABRB3+GABRG2: listed by OmniPath ligrecextra; PMID 23038269, 34417930

Ligand: GAD2+SLC6A12